# Cefozopran (INN)
KEGG drug D01052
Also called: SCE 2787

Properties
* Formula: C19H17N9O5S2
* Exact mass: 515.0794
* Mol weight: 515.53

Efficacy
* Antibacterial, Cell wall biosynthesis inhibitor

Targets
* penicillin binding protein

Pathways of the targets
* Peptidoglycan biosynthesis (ko00550)

Class
* Antibacterial
* DG01710  beta-Lactam antibiotic
* DG01714  Cephalosporin skeleton group
* DG01488  Cephem
* DG01777  Fourth-generation cephalosporin
* DG01804  Oxyimino beta-lactam

Classification
* Anatomical Therapeutic Chemical (ATC) classification > J ANTIINFECTIVES FOR SYSTEMIC USE > J01 ANTIBACTERIALS FOR SYSTEMIC USE > J01D OTHER BETA-LACTAM ANTIBACTERIALS > J01DE Fourth-generation cephalosporins > J01DE03 Cefozopran
* Drug groups > Antibacterial > DG01710  beta-Lactam antibiotic > DG01714  Cephalosporin skeleton group > DG01488  Cephem > DG00588  Cefozopran
* Drug groups > Antibacterial > DG01777  Fourth-generation cephalosporin > DG00588  Cefozopran
* Drug groups > Antibacterial > DG01804  Oxyimino beta-lactam > DG00588  Cefozopran
* Antimicrobials > Antibacterials > Cell wall biosynthesis inhibitor, beta-lactam > Fourth-generation cephalosporin

Comment
* Same as: C11203
* ATC code: J01DE03
* Chemical structure group: DG00588
* Product (DG00588): D02233<JP>

Cross-references
* CAS: 113359-04-9
* PubChem: 7848115
* LigandBox: D01052
* NIKKAJI: J404.780J
